Anther and pollen development

Organism: Oryza sativa
Source: Plant Reactome R-OSA-8986768; GO: anther development (GO:0048653)

Parent pathway: Reproductive structure development

Anther and pollen development is a complex and important process that leads to the release of viable pollen and plant fertilization. This process includes the genes regulating anther cell division and differentiation, meiosis, pollen development and anther dehiscence. Regulatory pathways from rice and Arabidopsis were demonstrated by the characterization of male sterile mutants from orthologous genes in both species. MADS box transcription factors (MADS3, MADS58) are important for floral initiation via stamen and carpel specification (Yamaguchi et al., 2006). MSP1 (MULTIPLE SPOROCYTE1) plays a critical role for normal anther cell differentiation especially controlling early sporogenic development (Wang et al., 2006). OsTDL1A, a TPD1 -like gene, has been proved to bind the leucine-rich-repeat domain of MSP1 to limit sporocyte numbers (Zhao et al., 2008). Undeveloped Tapetum1 (Udt1) is necessary for the differentiation and development of tapetal cells (Jung et al., 2005). TDR (tapetum degeneration retardation) is a positive regulator of tapetal programmed cell death (PCD) (Li et al., 2006). Cysteine protease (OsCP1) and a protease inhibitor (OsC6) are direct targets of OsTDR (Li et al., 2006) and involved in the process of tapetal PCD induction. GAMYB is a transcription factor controlling rice pollen development. Loss-of-function of OsGAMYB causes loss of α-amylase expression in the endosperm in response to the treatment of GA, and the mutant microspores could not stick to the tapetal cells from the tetrad stage (kaneko et al., 2004; Tsuji et al., 2006). RAFTIN is mainly expressed in tapetal cells and accumulates in Ubisch bodies. Knock down of OsRAFTIN1 produced abnormal microspore exine development, leading to male sterility (Wang et al., 2003). DEX1 (Defective in Exine formation 1) is essential for the early stages of exine formation and sporopollenin secretion (Yu et al., 2016). DPW (DEFECTIVE POLLEN WALL) restores exine formation in the ms2 mutant, therefore, play important role in conservation of sporopollenin synthesis (Shi et al., 2011).
References, PMID: 27663411, 23519457, 21930097, 21705642, 23385589, 16326928, 19363683, 19454733, 20590996, 15356393, 14688295, 25311582, 22086333, 20610705, 18248596, 21515697, 27208278, 21297036, 16141453, 19825565, 20118226, 12897248, 24755456, 24894043, 14612572, 22111585, 17138695, 17075175, 16792694

Steps (the source gives no order; links and order are inferred where one step's product is used by another):

(1) TDR1-TIP2 complex formation
Reaction: TDR1 + TIP2 => TDR-TIP2 complex
Location: nucleoplasm
Inhibited by: EAT1
Where:
  TDR-TIP2 complex = complex of TDR1, TIP2
References, PMID: 24755456
Leads to: step 2

(2) Expression of EAT1
ETERNAL TAPETUM 1 (EAT1) has essential role in programmed tapetal cell death and pollen formation. Hetrodimer of TDR and TIP2 regulate the expression of EAT1. EAT1 competes with TIP2 for the similar protein binding sites on TDR1, therefore, feedback inhibit TRD1-TIP2 interaction and EAT1 expression.
Reaction: EAT1 (DNA) => EAT1 (RNA)
Location: nucleoplasm
Activated by: TDR-TIP2 complex
References, PMID: 23519457, 23385589

(3) Expression of DTM1
DTM1 ( DEFECTIVE TAPETUM AND MEIOCYTES 1 ) is unique to cereals: no homologous gene occurs in dicot species, including Arabidopsis. DTM1 controls the early stages of anther development. Decreased expression of DTM1 was observed in mutant of MSP1 but not in UDT1 mutant, therfore, DTM1 functions later than MSP1 but prior to UDT1. DTM1 is an ER protein and plays important roles in the ER membrane during early tapetum development.
Reaction: DTM1 (LOC4343951) (DNA) => DTM1 (RNA)
Location: nucleoplasm
Activated by: MSP1
References, PMID: 22111585

(4) Expression of TDR1
TDR promotes anther development by positively regulating the tapetum PCD in rice. In the UDT1 mutant, the transcript of TDR is reduced, while the tdr mutation has no impact on the expression of UDT1. Therefore, UDT1 is probably upstream of TDR. Expression of TDR is regulated by TIP2.
Reaction: TDR1 (DNA) => TDR1 (RNA)
Location: nucleoplasm
Activated by: TIP2 | GAMYB
References, PMID: 20118226, 19825565, 17138695

(5) Expression of TIP2
Rice Basic Helix-Loop-Helix Transcription Factor TDR INTERACTING PROTEIN2 (TIP2) is a central switch in early anther development and play important role in tapetal programmed cell death and pollen development. TIP2 acts downstream of UDT1 and GAMYB but upstream of TDR and EAT1 and directly regulates the expression of TDR and EAT1.
Reaction: TIP2 (LOC4325164) (DNA) => TIP2 (RNA)
Location: nucleoplasm
Activated by: UDT1
References, PMID: 24894043, 24755456

(6) Expression of UDT1
At early meiosis stage, UDT1 plays a major role in maintaining tapetum development. Udt1 gene is preferentially expressed in the developing panicles, especially in the anthers. Expresseion of UDT1 gene is downregulated in DTM1 mutant.
Reaction: UDT1 (LOC9269572) (DNA) => UDT1 (RNA)
Location: nucleoplasm
Activated by: DTM1 [endoplasmic reticulum membrane]
References, PMID: 16141453

(7) MSP1-TPD1A complex formation
OsTDL1A and MSP1 do not regulate each other at transcriptional level, however, OsTDL1A genetically interacts with LRR-RLK receptor MSP1 in specifying the early anther cell fate by promoting the transition of parietal cells into the middle layer and tapetal layer, as well as inhibiting the extra activity of forming reproductive cells of microsporocytes in rice. OsTDL1A-MSP1 interaction was confirmed by coimmunoprecipitation assays (Yang et al., 2016).
Reaction: MSP1 + TPD1A (TDL1A) => MSP1-TPD1A receptor complex
Location: plasma membrane
Where:
  MSP1-TPD1A receptor complex = complex of MSP1, TPD1A (TDL1A)
References, PMID: 18248596, 27208278

(8) Localization of C6
Outputs: C6
Location: extracellular region

(9) Localization of CP1
Outputs: CP1
Location: extracellular region

(10) Expression of Myb80
MYB80 genes are conserved in structure and function in all monocot and dicot species. Rice Myb80 expresses in anthers during early meiosis stage. Myb80 regulated genes involved in pollen development and controls timing of tapetal programmed cell death (PCD).
Reaction: Myb80 (DNA) => Myb80 (RNA)
Location: nucleoplasm
Activated by: TDR1
References, PMID: 25311582, 22086333

(11) Expression of PTC1
PERSISTANT TAPETAL CELL1 (PTC1), encodes a PHD-finger protein expressed specifically in tapetal cella and microspores during anther development. PTC1 controls programmed tapetal development and functional pollen formation.
Reaction: PTC1 (LOC4347213) (DNA) => PTC1 (RNA)
Location: nucleoplasm
Activated by: Myb80
References, PMID: 21515697

(12) Expression of RAFTIN
Rice tapetal RAFTIN protein localizes in Ubisch bodies and silencing of Os RAFTIN1 blocks rice pollen development (Wang et al., 2003). Os RAFTIN1 is expressed mainly during the late stages of anther development and reduced expression was observed in the dpw mutant.
Reaction: RAFTIN (LOC4345929) (DNA) => RAFTIN (RNA)
Location: nucleoplasm
Activated by: PTC1
References, PMID: 14612572

(13) Expression of DPW
Defective Pollen Wall (DPW) gene encodes a fatty acyl-CoA reductase essential for pollen exine and anther cuticle development. DPW protein predominantly localizes in plastids of tapetal cells during anther development. Loss of function of DPW gene cause abnormalities to anther surface and pollen wall and reduction in number of secretory, lipid Ubisch bodies (Shi et al., 2011).
Reaction: DPW (LOC4331746) (DNA) => DPW (RNA)
Location: nucleoplasm
Activated by: Myb80

(14) Expression of DEX1
Reaction: DEX1 (LOC4334634) (DNA) => DEX1 (RNA)
Location: nucleoplasm
References, PMID: 27663411

(15) Localization of DEX1
Rice DEX1 is a calcium binding protein that plays a crucial role to maintain calcium homeostasis and regulate tapetal degradation and pollen wall formation. It is evolutionarily conserved in dicots and monocots. GFP fusion experiments demonstrates that OsDEX1 localizes in endoplasmic reticulam (ER) and may regulate tapetal cell death via modulating calcium homeostasis between ER and other cellular compartments (Yu et al., 2016).
Outputs: DEX1 (Os03g0825700)
Location: endoplasmic reticulum membrane
References, PMID: 27663411

(16) Expression of MSP1
MULTIPLE SPOROCYTE1 (MSP1) gne encodes LRR-receptorl-like protein kinase which controls the number of cells entering into male and female sporogenesis and in initiating anther wall formation in rice flower development. MSP1 gene participates in a signaling pathway to repress male and female nursery cells entering into sporogenesis and simultaneously to initiate anther wall formation (Nonomura et al., 2003).
Reaction: MSP1 (DNA) => MSP1 (RNA)
Location: nucleoplasm
Activated by: MADS58 | MADS3
References, PMID: 12897248, 17075175

(17) Transcription of CP1 gene
Reaction: CP1 (LOC4337353) (DNA) => CP1 (RNA)
Location: nucleoplasm
Activated by: TDR1
References, PMID: 15356393

(18) Transcription of C6 gene
Reaction: C6 (LOC4350790) (DNA) => C6 (RNA)
Location: nucleoplasm
Activated by: TDR1
References, PMID: 20610705

(19) Expression of AP25
AP25, an anther-specific aspartic protease, directly regulated by the transcription factor EAT1 in anthers during tapetum PCD and degeneration.
Reaction: AP25 (LOC4331874) (DNA) => AP25 (RNA)
Location: nucleoplasm
Activated by: EAT1
References, PMID: 23385589

(20) Expression of AP37
AP37, an anther-specific aspartic protease, directly regulated by the transcription factor EAT1 in anthers during tapetum PCD and degeneration.
Reaction: AP37 (LOC4335981) (DNA) => AP37 (RNA)
Location: nucleoplasm
Activated by: EAT1

(21) Localization of DPW
Outputs: DPW (Os03g0167600)
Location: plastid

(22) Localization of RAFTIN
Outputs: RAFTIN (BURP13)
Location: COPII-coated ER to Golgi transport vesicle

Genes (35): AP25, AP37, BURP13, C6, CP1, DEX1, DPW, DTM1, EAT1, GAMYB, LOC4325164, LOC4331746, LOC4331874, LOC4334634, LOC4335981, LOC4337353, LOC4343951, LOC4345929, LOC4347213, LOC4350790, LOC9269572, MADS3, MADS58, MSP1, MYB80, Myb80, Os03g0167600, Os03g0825700, PTC1, RAFTIN, TDL1A, TDR, TDR1, TIP2, UDT1